Organism: Homo sapiens
Source: UniProt keyword, keyword

Members (1813):
113, 2, ACAP1, ACAP2, ACAP3, ADAP1, ADAP2, ADNP, ADNP2, AEBP2, AGAP1, AGAP11, AGAP2, AGAP3, AGAP4, AGAP5, AGAP6, AGAP7P, AGAP9, AGFG1, AGFG2, AIRE, AKAP13, AKAP8, AKAP8L, AMFR, ANAPC11, ANKFY1, ANKIB1, ANKMY1, ANKMY2, ANKZF1, APEX2, APLF, APTX, AR, ARAF, ARAP1, ARAP2, ARAP3, ARFGAP1, ARFGAP2, ARFGAP3, ARHGAP29, ARHGAP45, ARHGEF18, ARHGEF2, ARHGEF28, ARID2, ARIH1
ARIH2, ARK2C, ASAP1, ASAP3, ASH1L, ASH2L, ASXL1, ASXL2, ASXL3, ATF2, ATF7, ATMIN, ATRX, ATXN7L3, BARD1, BAZ1A, BAZ1B, BAZ2A, BAZ2B, BCL11A, BCL11B, BCL6, BCL6B, BFAR, BIRC2, BIRC3, BIRC7, BIRC8, BMI1, BMX, BNC1, BNC2, BPTF, BRAF, BRAP, BRCA1, BRD1, BRF1, BRF2, BRPF1, BRPF3, BSN, BSPRY, BTK, CALCOCO1, CALCOCO2, CAPN15, CASZ1, CBFA2T2, CBFA2T3
CBL, CBLB, CBLC, CBLL1, CBLL2, CCNB1IP1, CDC42BPA, CDC42BPB, CDC42BPG, CDKN1A, CGRRF1, CHAMP1, CHD3, CHD4, CHD5, CHFR, CHN1, CHN2, CIT, CIZ1, CLIP1, CNBP, CNOT4, COL25A1-DT, COP1, CPSF4, CPSF4L, CREB5, CREBBP, CTCF, CTCFL, CUL9, CXXC1, CXXC4, CXXC5, DBF4, DBF4B, DCLRE1A, DCST1, DDX41, DDX59, DEAF1, DEF8, DGKA, DGKB, DGKD, DGKE, DGKG, DGKH, DGKK
DGKQ, DGKZ, DHX57, DIDO1, DMD, DNAJA1, DNAJA2, DNAJA3, DNAJA4, DNAJC21, DNLZ, DNMT1, DNMT3A, DNMT3B, DNMT3L, DPF1, DPF2, DPF3, DRP2, DTNA, DTNB, DTX1, DTX2, DTX3, DTX3L, DTX4, DUS3L, DYTN, DZANK1, DZIP1, DZIP1L, DZIP3, E4F1, EBF1, EBF2, EBF3, EBF4, EEA1, EGLN1, EGR1, EGR2, EGR3, EGR4, EIF2S2, EP300, ERI2, ERVK-10, ERVK-11, ERVK-18, ERVK-19
ERVK-21, ERVK-24, ERVK-25, ERVK-5, ERVK-6, ERVK-7, ERVK-8, ERVK-9, ESCO1, ESCO2, ESR1, ESR2, ESRRA, ESRRB, ESRRG, EWSR1, FAAP20, FAM170A, FAN1, FANCL, FBXL19, FBXO11, FBXO30, FBXO40, FBXO43, FBXO5, FEZF1, FEZF2, FGD1, FGD2, FGD3, FGD4, FGD5, FGD6, FHL1, FHL2, FHL3, FHL5, FIZ1, FLYWCH1, FOXP1, FOXP2, FOXP3, FOXP4, FUS, FYCO1, G2E3, GATA1, GATA2, GATA3
GATA4, GATA5, GATA6, GATAD1, GATAD2A, GATAD2B, GFI1, GFI1B, GIT1, GIT2, GLI1, GLI2, GLI3, GLI4, GLIS1, GLIS2, GLIS3, GMIP, GPATCH8, GTF2B, GTF2E1, GTF2H2, GTF2H2C, GTF2H3, GTF3A, GTSF1, GTSF1L, GZF1, HDAC6, HELZ, HELZ2, HERC2, HERVK, HFM1, HGS, HIC1, HIC2, HINFP, HIVEP1, HIVEP2, HIVEP3, HLTF, HNF4A, HNF4G, HR, IGHMBP2, IKBKG, IKZF1, IKZF2, IKZF3
IKZF4, IKZF5, ING1, ING2, ING3, ING4, ING5, INO80B, INSM1, INSM2, INTS12, IRF2BP1, IRF2BP2, IRF2BPL, ITK, JADE1, JADE2, JADE3, JAZF1, JMJD1C, KAT5, KAT6A, KAT6B, KAT7, KAT8, KCMF1, KDM1B, KDM2A, KDM2B, KDM3A, KDM3B, KDM4A, KDM4B, KDM4C, KDM5A, KDM5B, KDM5C, KDM5D, KDM7A, KIN, KLF1, KLF10, KLF11, KLF12, KLF13, KLF14, KLF15, KLF16, KLF17, KLF18
KLF2, KLF3, KLF4, KLF5, KLF6, KLF7, KLF8, KLF9, KMT2A, KMT2B, KMT2C, KMT2D, KMT2E, KSR1, KSR2, L3MBTL1, L3MBTL2, L3MBTL3, L3MBTL4, LENG9, LIG3, LIN28A, LIN28B, LNPK, LNX1, LNX2, LONRF1, LONRF2, LONRF3, LRSAM1, LTN1, LYAR, MAEA, MAP3K1, MARCHF1, MARCHF10, MARCHF11, MARCHF2, MARCHF3, MARCHF4, MARCHF5, MARCHF6, MARCHF7, MARCHF8, MARCHF9, MATR3, MAZ, MBD1, MBNL1, MBNL2
MBNL3, MBTD1, MCM10, MCM2, MDM2, MDM4, MECOM, MEFV, METAP1, MEX3A, MEX3B, MEX3C, MEX3D, MGRN1, MIB1, MIB2, MID1, MID2, MIOS, MKRN1, MKRN2, MKRN3, MKRN4P, MLLT10, MLLT6, MLPH, MNAT1, MORC1, MORC2, MORC3, MORC4, MSL2, MSS51, MTA1, MTA2, MTA3, MTF1, MTF2, MTMR3, MTMR4, MUL1, MYCBP2, MYLIP, MYNN, MYO9A, MYO9B, MYRIP, MYT1, MYT1L, MZF1
NANOS1, NANOS2, NANOS3, NBR1, NEIL2, NEIL3, NEURL1, NEURL1B, NEURL3, NFX1, NFXL1, NHLRC1, NOB1, NPLOC4, NR1D1, NR1D2, NR1H2, NR1H3, NR1H4, NR1I2, NR1I3, NR2C1, NR2C2, NR2E1, NR2E3, NR2F1, NR2F2, NR2F6, NR3C1, NR3C2, NR4A1, NR4A2, NR4A3, NR5A1, NR5A2, NR6A1, NSD1, NSD2, NSD3, NSMCE1, NSMCE2, NUFIP1, NUP153, NUP42, OBI1, OPTN, OSR1, OSR2, OTUD7A, OTUD7B
OVOL1, OVOL2, OVOL3, PAN3, PARP1, PARP12, PATZ1, PCGF1, PCGF2, PCGF3, PCGF5, PCGF6, PCLO, PDCD2, PDZD8, PDZRN3, PDZRN4, PEG10, PEG3, PEX10, PEX12, PEX2, PGR, PHC1, PHC2, PHC3, PHF1, PHF10, PHF11, PHF12, PHF13, PHF14, PHF19, PHF2, PHF20, PHF20L1, PHF21A, PHF21B, PHF23, PHF24, PHF3, PHF6, PHF7, PHF8, PHRF1, PIAS1, PIAS2, PIAS3, PIAS4, PIKFYVE
PJA1, PJA2, PLAG1, PLAGL1, PLAGL2, PLD6, PLEKHF1, PLEKHF2, PLEKHM1, PLEKHM3, PML, PNMA3, POGZ, POLA1, POLD1, POLE, POLH, POLK, POLR1B, POLR1H, POLR2B, POLR2I, POLR2K, POLR3B, POLR3K, PPARA, PPARD, PPARG, PPP1R10, PRDM1, PRDM10, PRDM12, PRDM13, PRDM14, PRDM15, PRDM16, PRDM2, PRDM4, PRDM5, PRDM6, PRDM8, PRDM9, PRKCA, PRKCB, PRKCD, PRKCE, PRKCG, PRKCH, PRKCI, PRKCQ
PRKCZ, PRKD1, PRKD2, PRKD3, PRKN, PRMT3, PRR3, PYGO1, PYGO2, RABGEF1, RACGAP1, RAD18, RAF1, RAG1, RAG2, RAI1, RANBP2, RAPSN, RARA, RARB, RARG, RASA2, RASA3, RASA4, RASA4B, RASAL1, RASGRP1, RASGRP2, RASGRP3, RASGRP4, RASSF1, RASSF5, RBAK, RBBP6, RBCK1, RBM10, RBM20, RBM22, RBM26, RBM27, RBM4, RBM4B, RBM5, RBSN, RBX1, RC3H1, RC3H2, RCHY1, REPIN1, RERE
REST, REV3L, RFFL, RFPL1, RFPL2, RFPL3, RFPL4A, RFPL4AL1, RFPL4B, RFWD3, RIMS1, RIMS2, RING1, RLF, RLIM, RMND5A, RMND5B, RNASEL, RNF10, RNF103, RNF11, RNF111, RNF112, RNF113A, RNF113B, RNF114, RNF115, RNF121, RNF122, RNF123, RNF125, RNF126, RNF128, RNF13, RNF130, RNF133, RNF135, RNF138, RNF139, RNF14, RNF141, RNF144A, RNF144B, RNF145, RNF146, RNF148, RNF149, RNF150, RNF151, RNF152
RNF157, RNF166, RNF167, RNF168, RNF169, RNF17, RNF170, RNF175, RNF180, RNF181, RNF182, RNF183, RNF185, RNF186, RNF187, RNF19A, RNF19B, RNF2, RNF20, RNF207, RNF208, RNF212, RNF212B, RNF213, RNF214, RNF215, RNF216, RNF217, RNF220, RNF222, RNF223, RNF224, RNF225, RNF227, RNF228, RNF24, RNF25, RNF26, RNF31, RNF32, RNF34, RNF38, RNF39, RNF4, RNF40, RNF41, RNF43, RNF44, RNF5, RNF6
RNF7, RNF8, RNFT1, RNFT2, ROCK1, ROCK2, RORA, RORB, RORC, RP9, RPA1, RPAIN, RPAP2, RPH3A, RPH3AL, RPL37, RPL37A, RPL37AP8, RPS27, RPS27A, RPS27L, RREB1, RSF1, RSPRY1, RTL3, RTL4, RTP1, RTP2, RTP3, RTP4, RTP5, RUFY1, RUFY2, RUFY4, RUNX1T1, RXRA, RXRB, RXRG, RYBP, SALL1, SALL2, SALL3, SALL4, SAP30, SAP30L, SCAF11, SCAPER, SCNM1, SCRT1, SCRT2
SF1, SF3A2, SF3A3, SH3RF1, SH3RF2, SH3RF3, SHARPIN, SHPRH, SIAH1, SIAH2, SIAH3, SLC2A4RG, SLU7, SLX1B, SLX4, SMAP1, SMAP2, SMYD1, SMYD2, SMYD3, SMYD4, SMYD5, SNAI1, SNAI2, SNAI3, SNRNP48, SNRPC, SOBP, SP1, SP110, SP140, SP140L, SP2, SP3, SP4, SP5, SP6, SP7, SP8, SP9, SPRTN, SQSTM1, SREK1IP1, SRSF7, ST18, STAC, STAC2, STAC3, SUPT4H1, SUZ12
SYTL4, SYTL5, SYVN1, TAB2, TAB3, TADA2A, TADA2B, TAF15, TAF1B, TAF3, TANK, TAX1BP1, TBKBP1, TCEA1, TCEA2, TCEA3, TCF19, TCF20, TDRD1, TEC, TET1, TET3, TEX13A, TEX13C, TEX13D, THAP1, THAP10, THAP11, THAP12, THAP2, THAP3, THAP4, THAP5, THAP6, THAP7, THAP8, THAP9, THRA, THRB, TIPARP, TMEM129, TNFAIP3, TNIP2, TNS1, TNS2, TOE1, TOP3A, TOPORS, TRAF2, TRAF3
TRAF4, TRAF5, TRAF6, TRAF7, TRAFD1, TRAIP, TRERF1, TRIM10, TRIM11, TRIM13, TRIM14, TRIM15, TRIM16, TRIM17, TRIM2, TRIM21, TRIM22, TRIM23, TRIM24, TRIM25, TRIM26, TRIM27, TRIM28, TRIM29, TRIM3, TRIM31, TRIM32, TRIM33, TRIM34, TRIM35, TRIM36, TRIM37, TRIM38, TRIM39, TRIM4, TRIM40, TRIM41, TRIM42, TRIM43, TRIM43B, TRIM44, TRIM45, TRIM46, TRIM47, TRIM48, TRIM49, TRIM49B, TRIM49C, TRIM49D2, TRIM5
TRIM50, TRIM51, TRIM51G, TRIM52, TRIM54, TRIM55, TRIM56, TRIM58, TRIM59, TRIM6, TRIM60, TRIM61, TRIM62, TRIM63, TRIM64, TRIM64B, TRIM64C, TRIM65, TRIM66, TRIM67, TRIM68, TRIM69, TRIM7, TRIM71, TRIM72, TRIM73, TRIM74, TRIM75, TRIM77, TRIM8, TRIM9, TRIML1, TRIML2, TRIP4, TRIT1, TRMT1, TRMT13, TRMT1L, TRMT44, TRPS1, TSHZ1, TSHZ2, TSHZ3, TTC3, TTF2, TUT1, TUT4, TUT7, U2AF1, U2AF1L4
UBE3A, UBOX5, UBR1, UBR2, UBR3, UBR4, UBR5, UBR7, UHRF1, UHRF2, UIMC1, UNC13A, UNC13B, UNC13C, UNK, UNKL, UPF1, USP13, USP16, USP19, USP20, USP22, USP3, USP33, USP39, USP44, USP45, USP49, USP5, USP51, UTRN, UVSSA, VAV1, VAV2, VAV3, VDR, VEZF1, VPS11, VPS18, VPS41, VPS8, WBP4, WDFY1, WDFY2, WDFY3, WDR24, WDR59, WIZ, WRNIP1, WT1
XAF1, XIAP, XPA, XRN2, YAF2, YOD1, YY1, YY2, ZAR1, ZAR1L, ZBBX, ZBED1, ZBED2, ZBED3, ZBED4, ZBED5, ZBED6, ZBTB1, ZBTB10, ZBTB11, ZBTB12, ZBTB14, ZBTB16, ZBTB17, ZBTB18, ZBTB2, ZBTB20, ZBTB21, ZBTB22, ZBTB24, ZBTB25, ZBTB26, ZBTB3, ZBTB32, ZBTB33, ZBTB34, ZBTB37, ZBTB38, ZBTB39, ZBTB4, ZBTB40, ZBTB41, ZBTB42, ZBTB43, ZBTB44, ZBTB45, ZBTB46, ZBTB47, ZBTB48, ZBTB49
ZBTB5, ZBTB6, ZBTB7A, ZBTB7B, ZBTB7C, ZBTB8A, ZBTB8B, ZBTB9, ZC2HC1A, ZC2HC1B, ZC2HC1C, ZC3H10, ZC3H11A, ZC3H11B, ZC3H11C, ZC3H12A, ZC3H12B, ZC3H12C, ZC3H12D, ZC3H13, ZC3H14, ZC3H15, ZC3H18, ZC3H3, ZC3H4, ZC3H6, ZC3H7A, ZC3H7B, ZC3H8, ZC3HAV1, ZC3HC1, ZC4H2, ZCCHC10, ZCCHC12, ZCCHC13, ZCCHC14, ZCCHC17, ZCCHC18, ZCCHC2, ZCCHC24, ZCCHC3, ZCCHC4, ZCCHC7, ZCCHC8, ZCCHC9, ZCRB1, ZCWPW1, ZCWPW2, ZDBF2, ZEB1
ZEB2, ZFAND1, ZFAND2A, ZFAND2B, ZFAND3, ZFAND4, ZFAND5, ZFAND6, ZFAT, ZFC3H1, ZFHX2, ZFHX3, ZFHX4, ZFP1, ZFP14, ZFP2, ZFP28, ZFP3, ZFP30, ZFP36, ZFP36L1, ZFP36L2, ZFP37, ZFP41, ZFP42, ZFP57, ZFP62, ZFP64, ZFP69, ZFP69B, ZFP82, ZFP90, ZFP91, ZFP92, ZFPL1, ZFPM1, ZFPM2, ZFTRAF1, ZFX, ZFY, ZFYVE1, ZFYVE16, ZFYVE19, ZFYVE21, ZFYVE26, ZFYVE27, ZFYVE28, ZFYVE9, ZGLP1, ZGPAT
ZGRF1, ZHX1, ZHX2, ZHX3, ZIC1, ZIC2, ZIC3, ZIC4, ZIC5, ZIK1, ZIM2, ZIM3, ZKSCAN1, ZKSCAN2, ZKSCAN3, ZKSCAN4, ZKSCAN5, ZKSCAN7, ZKSCAN8, ZMAT1, ZMAT2, ZMAT3, ZMAT4, ZMAT5, ZMIZ1, ZMIZ2, ZMYM1, ZMYM2, ZMYM3, ZMYM4, ZMYM5, ZMYM6, ZMYND10, ZMYND11, ZMYND12, ZMYND15, ZMYND19, ZMYND8, ZNF10, ZNF100, ZNF101, ZNF106, ZNF107, ZNF112, ZNF114, ZNF117, ZNF12, ZNF121, ZNF124, ZNF131
ZNF132, ZNF133, ZNF134, ZNF135, ZNF136, ZNF137P, ZNF138, ZNF14, ZNF140, ZNF141, ZNF142, ZNF143, ZNF146, ZNF148, ZNF154, ZNF155, ZNF157, ZNF16, ZNF160, ZNF165, ZNF169, ZNF17, ZNF174, ZNF175, ZNF177, ZNF18, ZNF180, ZNF181, ZNF182, ZNF184, ZNF189, ZNF19, ZNF195, ZNF197, ZNF2, ZNF20, ZNF200, ZNF202, ZNF205, ZNF207, ZNF208, ZNF211, ZNF212, ZNF213, ZNF214, ZNF215, ZNF217, ZNF219, ZNF22, ZNF221
ZNF222, ZNF223, ZNF224, ZNF225, ZNF226, ZNF227, ZNF229, ZNF23, ZNF230, ZNF232, ZNF233, ZNF234, ZNF235, ZNF236, ZNF239, ZNF24, ZNF248, ZNF25, ZNF250, ZNF251, ZNF253, ZNF254, ZNF256, ZNF257, ZNF26, ZNF260, ZNF263, ZNF264, ZNF266, ZNF267, ZNF268, ZNF273, ZNF274, ZNF275, ZNF276, ZNF277, ZNF28, ZNF280A, ZNF280B, ZNF280C, ZNF280D, ZNF281, ZNF282, ZNF283, ZNF284, ZNF285, ZNF286A, ZNF286B, ZNF287, ZNF292
ZNF296, ZNF3, ZNF30, ZNF300, ZNF302, ZNF304, ZNF311, ZNF316, ZNF317, ZNF318, ZNF319, ZNF32, ZNF320, ZNF322, ZNF324, ZNF324B, ZNF326, ZNF329, ZNF330, ZNF331, ZNF333, ZNF334, ZNF335, ZNF337, ZNF33A, ZNF33B, ZNF34, ZNF341, ZNF343, ZNF345, ZNF346, ZNF347, ZNF35, ZNF350, ZNF354A, ZNF354B, ZNF354C, ZNF355P, ZNF358, ZNF362, ZNF365, ZNF366, ZNF367, ZNF37A, ZNF382, ZNF383, ZNF384, ZNF385A, ZNF385B, ZNF385C
ZNF385D, ZNF391, ZNF394, ZNF395, ZNF396, ZNF397, ZNF398, ZNF404, ZNF407, ZNF408, ZNF41, ZNF410, ZNF414, ZNF415, ZNF416, ZNF417, ZNF418, ZNF419, ZNF420, ZNF423, ZNF425, ZNF426, ZNF428, ZNF429, ZNF43, ZNF430, ZNF431, ZNF432, ZNF433, ZNF436, ZNF438, ZNF439, ZNF44, ZNF440, ZNF441, ZNF442, ZNF443, ZNF444, ZNF445, ZNF446, ZNF449, ZNF45, ZNF451, ZNF454, ZNF460, ZNF461, ZNF462, ZNF467, ZNF468, ZNF469
ZNF470, ZNF471, ZNF473, ZNF474, ZNF475, ZNF479, ZNF48, ZNF480, ZNF483, ZNF484, ZNF485, ZNF486, ZNF487, ZNF488, ZNF490, ZNF491, ZNF492, ZNF493, ZNF496, ZNF497, ZNF500, ZNF501, ZNF502, ZNF503, ZNF506, ZNF507, ZNF510, ZNF511, ZNF512, ZNF512B, ZNF513, ZNF514, ZNF516, ZNF517, ZNF518A, ZNF518B, ZNF519, ZNF521, ZNF524, ZNF525, ZNF526, ZNF527, ZNF528, ZNF529, ZNF530, ZNF532, ZNF534, ZNF536, ZNF540, ZNF541
ZNF542P, ZNF543, ZNF544, ZNF546, ZNF547, ZNF548, ZNF549, ZNF550, ZNF551, ZNF552, ZNF554, ZNF555, ZNF556, ZNF557, ZNF558, ZNF559, ZNF560, ZNF561, ZNF562, ZNF563, ZNF564, ZNF565, ZNF566, ZNF567, ZNF568, ZNF569, ZNF57, ZNF570, ZNF571, ZNF572, ZNF573, ZNF574, ZNF575, ZNF576, ZNF577, ZNF578, ZNF579, ZNF580, ZNF581, ZNF582, ZNF583, ZNF584, ZNF585A, ZNF585B, ZNF586, ZNF587, ZNF587B, ZNF589, ZNF592, ZNF593
ZNF594, ZNF595, ZNF596, ZNF597, ZNF598, ZNF599, ZNF600, ZNF605, ZNF606, ZNF607, ZNF608, ZNF609, ZNF610, ZNF611, ZNF613, ZNF614, ZNF615, ZNF616, ZNF618, ZNF619, ZNF620, ZNF621, ZNF622, ZNF623, ZNF624, ZNF625, ZNF626, ZNF627, ZNF628, ZNF629, ZNF630, ZNF638, ZNF639, ZNF641, ZNF644, ZNF646, ZNF648, ZNF649, ZNF652, ZNF653, ZNF654, ZNF655, ZNF658, ZNF658B, ZNF66, ZNF660, ZNF662, ZNF664, ZNF665, ZNF667
ZNF668, ZNF669, ZNF670, ZNF671, ZNF672, ZNF674, ZNF675, ZNF676, ZNF677, ZNF678, ZNF679, ZNF680, ZNF681, ZNF682, ZNF683, ZNF684, ZNF687, ZNF688, ZNF689, ZNF69, ZNF691, ZNF692, ZNF695, ZNF696, ZNF697, ZNF699, ZNF7, ZNF70, ZNF700, ZNF701, ZNF702P, ZNF703, ZNF704, ZNF705A, ZNF705B, ZNF705D, ZNF705EP, ZNF705G, ZNF706, ZNF707, ZNF708, ZNF709, ZNF71, ZNF710, ZNF711, ZNF713, ZNF714, ZNF716, ZNF717, ZNF718
ZNF721, ZNF722, ZNF723, ZNF724, ZNF726, ZNF726P1, ZNF727, ZNF728, ZNF729, ZNF730, ZNF732, ZNF735, ZNF736, ZNF737, ZNF738, ZNF74, ZNF740, ZNF746, ZNF747, ZNF749, ZNF750, ZNF75A, ZNF75CP, ZNF75D, ZNF76, ZNF761, ZNF763, ZNF764, ZNF765, ZNF766, ZNF768, ZNF77, ZNF770, ZNF771, ZNF772, ZNF773, ZNF774, ZNF775, ZNF776, ZNF777, ZNF778, ZNF780A, ZNF780B, ZNF781, ZNF782, ZNF783, ZNF784, ZNF785, ZNF786, ZNF787
ZNF789, ZNF79, ZNF790, ZNF791, ZNF792, ZNF793, ZNF799, ZNF8, ZNF80, ZNF800, ZNF804A, ZNF804B, ZNF805, ZNF808, ZNF81, ZNF813, ZNF814, ZNF816, ZNF818P, ZNF821, ZNF823, ZNF826P, ZNF827, ZNF829, ZNF83, ZNF830, ZNF831, ZNF833P, ZNF835, ZNF836, ZNF837, ZNF839, ZNF84, ZNF840P, ZNF841, ZNF843, ZNF844, ZNF845, ZNF846, ZNF85, ZNF850, ZNF852, ZNF853, ZNF860, ZNF861P, ZNF862, ZNF865, ZNF875, ZNF876P, ZNF878
ZNF879, ZNF880, ZNF883, ZNF888, ZNF891, ZNF892, ZNF90, ZNF91, ZNF92, ZNF93, ZNF98, ZNF99, ZNFX1, ZNHIT1, ZNHIT2, ZNHIT3, ZNHIT6, ZNRF1, ZNRF2, ZNRF3, ZNRF4, ZPR1, ZRANB1, ZRANB2, ZRANB3, ZRSR2, ZRSR2P1, ZSCAN1, ZSCAN10, ZSCAN12, ZSCAN16, ZSCAN18, ZSCAN2, ZSCAN20, ZSCAN21, ZSCAN22, ZSCAN23, ZSCAN25, ZSCAN26, ZSCAN29, ZSCAN30, ZSCAN31, ZSCAN32, ZSCAN4, ZSCAN5A, ZSCAN5B, ZSCAN5C, ZSCAN5DP, ZSCAN9, ZSWIM1
ZSWIM2, ZSWIM3, ZSWIM4, ZSWIM5, ZSWIM6, ZSWIM7, ZSWIM8, ZUP1, ZXDA, ZXDB, ZXDC, ZZEF1, ZZZ3

Category: Zinc-finger